cdipt (ZFIN:ZDB-GENE-040426-2536)
GO-CAM causal activity model. Organism: Danio rerio.

Annotated activities:
- cdipt acts causally upstream of or within liver morphogenesis [PMID 21488074]
- cdipt acts causally upstream of or within endoplasmic reticulum tubular network maintenance [PMID 21488074]
- cdipt acts causally upstream of or within lens development in camera-type eye [PMID 21722635]
- cdipt acts causally upstream of or within intestinal epithelial structure maintenance [PMID 24135483]
- cdipt acts causally upstream of or within phosphatidylinositol biosynthetic process [PMID 21488074]
- cdipt acts causally upstream of or within lipid metabolic process [PMID 21488074]
- cdipt acts causally upstream of or within retina layer formation [PMID 21722635]
- cdipt acts causally upstream of or within camera-type eye photoreceptor cell differentiation [PMID 21722635]
- cdipt acts causally upstream of or within brain development [PMID 22566537]
- cdipt acts causally upstream of or within response to endoplasmic reticulum stress [PMID 24135483]